Pathway: Calvin cycle
Organism: Synechococcus sp. (strain CC9605)

Class: Carbohydrate biosynthesis

Member: D-fructose 1,6-bisphosphatase class 2/sedoheptulose 1,7-bisphosphatase, gene Syncc9605_1253, UniProt Q3AK74, EC 3.1.3.11, 3.1.3.37
  beta-D-fructose 1,6-bisphosphate + H2O = beta-D-fructose 6-phosphate + phosphate [RHEA:11064]
  D-sedoheptulose 1,7-bisphosphate + H2O = D-sedoheptulose 7-phosphate + phosphate [RHEA:17461]
  Cofactors: Mn(2+)
